Drug: Latamoxef (INN)
KEGG drug D08109

Properties:
  Formula: C20H20N6O9S
  Exact mass: 520.1012
  Mol weight: 520.47

Efficacy:
  Antibacterial, Cell wall biosynthesis inhibitor

Targets:
  penicillin binding protein

Pathways of the targets:
  Peptidoglycan biosynthesis (ko00550)

Class:
  Antibacterial
  DG01710  beta-Lactam antibiotic
  DG01714  Cephalosporin skeleton group
  DG01459  Oxacephem
  DG01776  Third-generation cephalosporin

Classification:
  Anatomical Therapeutic Chemical (ATC) classification > J ANTIINFECTIVES FOR SYSTEMIC USE > J01 ANTIBACTERIALS FOR SYSTEMIC USE > J01D OTHER BETA-LACTAM ANTIBACTERIALS > J01DD Third-generation cephalosporins > J01DD06 Latamoxef
  Drug groups > Antibacterial > DG01710  beta-Lactam antibiotic > DG01714  Cephalosporin skeleton group > DG01459  Oxacephem > DG00575  Latamoxef
  Drug groups > Antibacterial > DG01776  Third-generation cephalosporin > DG00575  Latamoxef
  Antimicrobials > Antibacterials > Cell wall biosynthesis inhibitor, beta-lactam > Third-generation cephalosporin

Comment:
  Same as: C07231
  ATC code: J01DD06
  Chemical structure group: DG00575
  Product (DG00575): D02198<JP>

Cross-references:
  CAS: 64952-97-2
  PubChem: 96024799
  ChEBI: 599928
  PDB-CCD: MXL[PDBj]
  LigandBox: D08109
  J-GLOBAL: J19.504I
